SynGO synapse annotation of Srcin1
GO-CAM causal activity model. Organism: Rattus norvegicus.
Rationale: Figure 5. immunofluorescence labeling and confocal microscopy showed p140Cap (SRCIN1) co-localization of synaptophysin (SYP) in primary cultured rat hippocampal. Fig. 6 Immunoperoxidase electron microscopy of p140Cap showed localization to presynapse and postsynapse. "However, it should be noted that p140Cap was enriched at the pre-synapse and post-synapse in approximately 10% and 80% of synapses analyzed, respectively (data not shown). In the remaining, approximately 10% of the synapses, p140Cap was localized at both pre- and post-synaptic sides (data not shown).". Experimental description: "Fig. 5 Localization of p140Cap in primary cultured rat hippocampal neurons" Using glutathione S-transferase (GST)-Cap-C expressed in Eschechia coli as an antigen, a rabbit polyclonal antibody (anti-Cap-C) was generated and affinity-purified on a column to which the antigen had been conjugated. Monoclonal anti-synaptophysin antibody was from Progen (Heidelberg, Germany).
Gene products: Srcin1

Annotated activities:
1. activity of Srcin1 [PMID 18662323]
   occurs in: presynapse [PMID 18662323]